Reaction: N-acetyl-L-aspartyl-L-glutamate (MNXM1371055) + H(+) (MNXM1) + ADP (MNXM40333) + phosphate (MNXM9) = N-acetyl-L-aspartate (MNXM2139) + ATP (MNXM3) + L-glutamate (MNXM741173)
Mass and charge balanced.
Compounds:
- N-acetyl-L-aspartyl-L-glutamate (MNXM1371055; chebi:76931), C11H13N2O8, charge -3, SMILES CC(=O)N[C@@H](CC(=O)[O-])C(=O)N[C@@H](CCC(=O)[O-])C(=O)[O-]
- H(+) (MNXM1; mnx:PROTON), H, charge 1, SMILES [H+]
- ADP (MNXM40333; chebi:456216), C10H12N5O10P2, charge -3, SMILES NC1=NC=NC2=C1N=CN2[C@@H]1O[C@H](COP(=O)([O-])OP(=O)([O-])[O-])[C@@H](O)[C@H]1O
- phosphate (MNXM9; chebi:43474), HO4P, charge -2, SMILES [H]OP(=O)([O-])[O-]
- N-acetyl-L-aspartate (MNXM2139; chebi:16953), C6H7NO5, charge -2, SMILES CC(=O)N[C@@H](CC(=O)[O-])C(=O)[O-]
- ATP (MNXM3; chebi:30616), C10H12N5O13P3, charge -4, SMILES NC1=NC=NC2=C1N=CN2[C@@H]1O[C@H](COP(=O)([O-])OP(=O)([O-])OP(=O)([O-])[O-])[C@@H](O)[C@H]1O
- L-glutamate (MNXM741173; chebi:29985), C5H8NO4, charge -1, SMILES [NH3+][C@@H](CCC(=O)[O-])C(=O)[O-]

The same reaction in each source database:
- KEGG: ATP + N-Acetyl-L-aspartate + L-Glutamate <=> ADP + Orthophosphate + N-Acetylaspartylglutamate
- MetaCyc: N-acetyl-L-aspartate + L-glutamate + ATP => N-acetyl-alpha-L-aspartyl-L-glutamate + ADP + phosphate + H+
- Rhea: N-acetyl-L-aspartate + L-glutamate + ATP = N-acetyl-L-aspartyl-L-glutamate + ADP + phosphate + H(+)
- ModelSEED: ATP + L-Glutamate + N-Acetyl-L-aspartate = ADP + Phosphate + H+ + NAAG

Names: N-acetyl-L-aspartate:L-glutamate ligase (ADP, N-acetyl-L-aspartyl-L-glutamate-forming); N-acetylaspartylglutamate synthase; N-acetylaspartylglutamylglutamate synthase
EC numbers: 6.3.2.41 (N-acetylaspartylglutamate synthase); 6.3.2.42 (N-acetylaspartylglutamylglutamate synthase)
Source identifiers: KEGG R10678, MetaCyc RXN-15265, Rhea 40035, ModelSEED rxn40420
MetaNetX MNXR113998
